Organism: Yersinia pestis bv. Antiqua (strain Nepal516)

Sub-pathway: CDP-diacylglycerol from sn-glycerol 3-phosphate
Step 1 of 3: Glycerol-3-phosphate acyltransferase, gene plsB (YPN_3357), UniProt Q1CE96, EC 2.3.1.15
  sn-glycerol 3-phosphate + an acyl-CoA = a 1-acyl-sn-glycero-3-phosphate + CoA [RHEA:15325]
  Location: Cell inner membrane; Peripheral membrane protein; Cytoplasmic side
  Evidence for the pathway: by sequence model

Pathway: CDP-diacylglycerol biosynthesis (phospholipid metabolism) in Yersinia pestis bv. Antiqua (strain Nepal516).
